Nucleotide-binding oligomerization domain-containing protein (NOD)1 and NOD2 signaling cascades
Oral Mucosal Epithelial Cells. Sabine Groeger, et al. Front Immunol. 2019;10:208. PMC6383680, F6

Model of Nucleotide-binding oligomerization domain-containing protein (NOD)1 and NOD2 signaling cascades. NOD1 and NOD2 recognize bacterial peptidoglycans (PGNs), (iE-DAP), and muramyl dipeptide (MDP), respectively. Following ligand sensing the NODs recruit their common adaptor receptor-interacting serine/threonine-protein kinase (RIP)2 by caspase activation and recruitment domains (CARD)–CARD interactions and induce RIP2 to undergo phosphorylation. The members of the tumor necrosis factor receptor-associated factor (TRAF) family (TRAF2, TRAF5, and TRAF6), the inhibitor of apoptosis (IAP) family (XIAP, cIAP1, and cIAP2), and the B-cell lymphoma (BCL)2 family (BID) bind to RIP2 and facilitate its ubiquitination allowing the recruitment of transforming growth factor-β-activated kinase (TAK)1 and ubiquitinated nuclear factor (NF-κB) essential modulator (NEMO) to the nodosome. On one hand, NEMO instigates activation of the canonical NF-κB pathway by phosphorylating NF-κB inhibitor kinase (IKK)α and IKKβ, by inducing nuclear factor of kappa light polypeptide gene enhancer in B-cells inhibitor alpha (IκBα) phosphorylation and proteasomal degradation, and by freeing p50 and p65 NF-κB subunits. On the other hand, transforming growth factor-β-activated kinase 1 (TAK1) recruits, transforming growth factor-β-activated kinase binding protein (TAB)1 and TAB2/3 inducing both (p38, extracellular-signal Regulated Kinases = ERK, and JUN N-terminal kinases = JNK) mitogen activated protein kinases (MAPK) and NF-κB activation. Stimulation of both arms culminates in the induction of anti-microbial peptides (AMPs), cytokines, and chemokines. The formation of the nodosome promotes autophagy and conversely, a fully functional autophagy machinery helps in signal transduction through the nodosome. Autophagy-related protein (ATG)16L1 along with ATG5 and ATG12 is required for autophagosome formation, however, independently of its autophagy functions, ATG16L1 negatively regulates NOD/RIP2 signaling ().

Possible Homo sapiens genes, matched automatically to the figure's text: NOD1, NOD2, BID, ATG16L1, ATG12, ATG5, XIAP, TRAF2, TRAF5, TRAF6, TAB2, TAB3, TAB1, UNK
